Organism: Homo sapiens

Complexes listed under this subunit:
[this subunit] x2 [PDB; PDB:1wms]
[this subunit] x2, NDE1 x2 [PDB; PDB:7e1t]

Subunit: RAB9A